Thyroid hormone catabolism via hepatic nuclear receptors leading to neurodevelopmental defects
Organism: Homo sapiens. WikiPathways WP5729.
Classified as: brain disease pathway

Molecular Adverse Outcome Pathway for AOP 8, "Upregulation of Thyroid Hormone Catabolism via Activation of Hepatic Nuclear Receptors, and Subsequent Adverse Neurodevelopmental Outcomes in Mammals". Key Event nodes and the relationships between them are from AOP-Wiki RDF 97191db (2026-08-01); the green pathway nodes are the molecular pathways mapped to each Key Event and approved in the molAOP Builder (snapshot 2026-08-13). The source AOP was developed in a non-human species; the mapped molecular pathways are human.

How the pathway is wired (the order is not curated; it follows the arrows of the diagram):
1. KE239: Activation, Pregnane-X receptor, NR1I2 -- [Pregnane X receptor pathway]
2. KE239: Activation, Pregnane-X receptor, NR1I2 leads to KE295: Induction, Upregulation of glucuronyltransferase activity
3. KE295: Induction, Upregulation of glucuronyltransferase activity -- [Glucuronidation]
4. KE295: Induction, Upregulation of glucuronyltransferase activity leads to KE961: Increased, Clearance of thyroxine from serum
5. KE961: Increased, Clearance of thyroxine from serum -- [Thyroid hormones production and peripheral downstream signaling effects]
6. KE961: Increased, Clearance of thyroxine from serum leads to KE281: Thyroxine (T4) in serum, Decreased
7. KE281: Thyroxine (T4) in serum, Decreased -- [Thyroxine (thyroid hormone) production]
8. KE281: Thyroxine (T4) in serum, Decreased leads to KE280: Thyroxine (T4) in neuronal tissue, Decreased
9. KE280: Thyroxine (T4) in neuronal tissue, Decreased leads to KE756: Hippocampal gene expression, Altered
10. KE756: Hippocampal gene expression, Altered -- [Hippocampal synaptogenesis and neurogenesis]
11. KE756: Hippocampal gene expression, Altered leads to KE757: Hippocampal anatomy, Altered
12. KE757: Hippocampal anatomy, Altered -- [Hippocampal synaptogenesis and neurogenesis]
13. KE757: Hippocampal anatomy, Altered -- [Wnt signaling in adult hippocampal neurogenesis]
14. KE757: Hippocampal anatomy, Altered leads to KE758: Hippocampal Physiology, Altered
15. KE758: Hippocampal Physiology, Altered -- [Complement system in neuronal development and plasticity]
16. KE758: Hippocampal Physiology, Altered -- [Hippocampal synaptogenesis and neurogenesis]
17. KE758: Hippocampal Physiology, Altered leads to KE319: Loss, Cochlear function

Linked pathways: Pregnane X receptor pathway; Glucuronidation; Hippocampal synaptogenesis and neurogenesis; Thyroxine (thyroid hormone) production; Complement system in neuronal development and plasticity; Wnt signaling in adult hippocampal neurogenesis; Thyroid hormones production and peripheral downstream signaling effects
Notes on components:
- [Pregnane X receptor pathway]: molAOP Builder mapping: high confidence, causative connection; assessment relationship=causative, basis=known, specificity=specific, coverage=keysteps; approved 2026-08-11T12:44:35.715675
- [Glucuronidation]: molAOP Builder mapping: high confidence, causative connection; assessment relationship=causative, basis=known, specificity=specific, coverage=complete; approved 2026-08-10T12:03:40.763986
- [Hippocampal synaptogenesis and neurogenesis]: molAOP Builder mapping: high confidence, causative connection; assessment relationship=causative, basis=likely, specificity=includes, coverage=keysteps; approved 2026-08-11T11:46:57.939346
- [Thyroxine (thyroid hormone) production]: molAOP Builder mapping: high confidence, causative connection; assessment relationship=None, basis=None, specificity=None, coverage=None; approved 2026-03-03T08:48:33.834124
- [Complement system in neuronal development and plasticity]: molAOP Builder mapping: medium confidence, other connection; assessment relationship=bidirectional, basis=likely, specificity=includes, coverage=minor; approved 2026-08-11T11:47:07.271097
- [Hippocampal synaptogenesis and neurogenesis]: molAOP Builder mapping: high confidence, causative connection; assessment relationship=causative, basis=known, specificity=includes, coverage=keysteps; approved 2026-08-11T11:47:17.464664
- [Hippocampal synaptogenesis and neurogenesis]: molAOP Builder mapping: high confidence, causative connection; assessment relationship=causative, basis=known, specificity=includes, coverage=keysteps; approved 2026-08-11T11:47:13.295827
- [Wnt signaling in adult hippocampal neurogenesis]: molAOP Builder mapping: medium confidence, causative connection; assessment relationship=causative, basis=likely, specificity=includes, coverage=minor; approved 2026-08-11T11:47:11.296475
- [Thyroid hormones production and peripheral downstream signaling effects]: molAOP Builder mapping: medium confidence, undefined connection; assessment relationship=unclear, basis=likely, specificity=includes, coverage=minor; approved 2026-08-10T11:30:12.944455
References:
- Martens M et al. (2022) Providing Adverse Outcome Pathways from the AOP-Wiki in a Semantic Web Format to Increase Usability and Accessibility of the Content Appl In Vitro Toxicol. PMID 35388368
- Martens M et al. (2018) Introducing WikiPathways as a Data-Source to Support Adverse Outcome Pathways for Regulatory Risk Assessment of Chemicals and Nanomaterials Front Genet. PMID 30622555